Organism: Mus musculus
Source: miRTarBase
Content: experimentally tested microRNA to target interactions; genes are those of the organism named

Weak evidence from HITS-CLIP聽, PMID 24038734 (1):
- Map1b (microtubule-associated protein 1B)

microRNA: hsa-miR-423-5p
